Enhanced release of primary signals may render intercellular signalling ineffective due to spatial aspects
Enhanced release of primary signals may render intercellular signalling ineffective due to spatial aspects. Pavel Kundrát, et al. Sci Rep. 2016;6:33214. PMC5028836, F1

Panel a: Transformed cells constitutively produce superoxide (O2−·), which is involved in maintaining their transformed state and in controlling their proliferation. They also release transforming growth factor type β (TGF-β), which triggers neighbouring cells to release nitric oxide (NO·) and peroxidase (POD). TGF-β may affect transformed cells themselves to release these signals too (dashed lines). Through a cascade of biochemical reactions, hydroxyl radicals (·OH) are formed. These induce peroxidative damage to lipids in cell membrane, which then triggers intracellular pathways leading to apoptosis. Panel b: Detailed view of the intercellular signalling cascade, showing the two major pathways identified experimentally, the nitric oxide/peroxynitrite and peroxidase/hypochlorous acid pathways. In the peroxidase pathway, transformed cell-derived O2−· dismutates into hydrogen peroxide (H2O2), which is by POD converted in part to water and in part, using abundant chlorine anions (Cl−), to hypochlorous acid (HOCl). Upon reaction of HOCl with O2−·, hydroxyl radicals are formed. In the peroxynitrite pathway, O2−· reacts with NO· to form peroxynitrite anion (ONOO−), whose conjugate acid (ONOOH) decays into NO2· and ·OH. Two modes of the peroxynitrite pathway can be distinguished, the autocrine mode with NO· derived from transformed cells themselves (dashed arrow) and the inter-culture mode with NO· provided by normal cells (solid arrow). Due to the short lifetime and hence a small diffusion distance of O2−·, all reactions occur predominantly in the vicinity of transformed cells, and the induction of apoptosis is highly selective to the transformed phenotype. Tumour cells produce superoxide too, but in addition also express catalase (not depicted) that abrogates the signalling and makes tumour cells resistant to the intercellular induction of apoptosis. Additional details on the signalling can be found in ref. .

Text mining of the figure suggests these Homo sapiens genes: HMOX2, TGFB3, TGFB1, TGFB2
